RHEA:56196: a 3-O-[N-acetyl-alpha-D-galactosaminyl]-L-threonyl-[protein] + UDP-alpha-D-galactose = a 3-O-[beta-D-galactosyl-(1->3)-N-acetyl-alpha-D-galactosaminyl]-L-threonyl-[protein] + UDP + H(+)

Left side:
- a 3-O-[N-acetyl-alpha-D-galactosaminyl]-L-threonyl-[protein]: GENERIC:11689; reactive part a 3-O-[N-acetyl-alpha-D-galactosaminyl]-L-threonine residue (CHEBI:87075)
- UDP-alpha-D-galactose [UDP-α-D-galactose(2−)]: CHEBI:66914; formula C15H22N2O17P2, charge -2; SMILES O=c1ccn([C@@H]2O[C@H](COP(=O)([O-])OP(=O)([O-])O[C@H]3O[C@H](CO)[C@H](O)[C@H](O)[C@H]3O)[C@@H](O)[C@H]2O)c(=O)[nH]1
Right side:
- a 3-O-[beta-D-galactosyl-(1->3)-N-acetyl-alpha-D-galactosaminyl]-L-threonyl-[protein]: GENERIC:13923; reactive part a 3-O-[beta-D-galactosyl-(1->3)-N-acetyl-alpha-D-galactosaminyl]-L-threonine residue (CHEBI:137950)
- UDP [UDP(3−)]: CHEBI:58223; formula C9H11N2O12P2, charge -3; SMILES O=c1ccn([C@@H]2O[C@H](COP(=O)([O-])OP(=O)([O-])[O-])[C@@H](O)[C@H]2O)c(=O)[nH]1
- H(+) [hydron]: CHEBI:15378; formula H, charge 1; SMILES [H+]
Reaction SMILES (left to right): *N[C@H](C(*)=O)[C@@H](C)O[C@H]1O[C@H](CO)[C@H](O)[C@H](O)[C@H]1NC(C)=O.O=C1C=CN([C@@H]2O[C@H](COP(=O)([O-])OP(=O)([O-])O[C@H]3O[C@H](CO)[C@H](O)[C@H](O)[C@H]3O)[C@@H](O)[C@H]2O)C(=O)N1>>*N[C@H](C(*)=O)[C@@H](C)O[C@H]1O[C@H](CO)[C@H](O)[C@H](O[C@@H]2O[C@H](CO)[C@H](O)[C@H](O)[C@H]2O)[C@H]1NC(C)=O.O=C1C=CN([C@@H]2O[C@H](COP(=O)([O-])OP(=O)([O-])[O-])[C@@H](O)[C@H]2O)C(=O)N1.[H+]
Status: approved, chemically balanced.
Gene Ontology function: GO:0016263 N-acetylgalactosaminide beta-1,3-galactosyltransferase activity
Cross-references: MetaCyc 2.4.1.122-RXN; KEGG R05908
Specific form of: an N-acetyl-alpha-D-galactosaminyl derivative + UDP-alpha-D-galactose = a beta-D-galactosyl-(1->3)-N-acetyl-alpha-D-galactosaminyl derivative + UDP + H(+) (RHEA:15621)

Enzymes curated in Swiss-Prot (5 proteins, 5 organisms):
- Drosophila melanogaster (Fruit fly): C1GalTA, Glycoprotein-N-acetylgalactosamine 3-beta-galactosyltransferase 1 (Q7K237; physiological direction left-to-right; experimental; PMID:31719620)
- Bos taurus (Bovine): C1GALT1, Glycoprotein-N-acetylgalactosamine 3-beta-galactosyltransferase 1 (Q0VC84; physiological direction left-to-right; by similarity)
- Homo sapiens (Human): C1GALT1, Glycoprotein-N-acetylgalactosamine 3-beta-galactosyltransferase 1 (Q9NS00; physiological direction left-to-right; by similarity)
- Mus musculus (Mouse): C1galt1, Glycoprotein-N-acetylgalactosamine 3-beta-galactosyltransferase 1 (Q9JJ06; physiological direction left-to-right; by similarity)
- Rattus norvegicus (Rat): C1galt1, Glycoprotein-N-acetylgalactosamine 3-beta-galactosyltransferase 1 (Q9JJ05; physiological direction left-to-right; by similarity)

Literature: PMID:18179256, PMID:6789880, PMID:6801057, PMID:16207894, PMID:20418877, PMID:31719620, PMID:11677243, PMID:6366476
